# 3-Methoxytyramine
KEGG compound C05587

Properties
  Formula: C9H13NO2
  Exact mass: 167.0946
  Mol weight: 167.20

Reactions
  S-Adenosyl-L-methionine + Dopamine <=> S-Adenosyl-L-homocysteine + 3-Methoxytyramine (R04301, EC 2.1.1.6)
  3-Methoxytyramine + H2O + Oxygen <=> 3-Methoxy-4-hydroxyphenylacetaldehyde + Hydrogen peroxide + Ammonia (R04890, EC 1.4.3.4)
  3-Methoxytyramine + Betalamic acid <=> 3-Methoxytyramine-betaxanthin + H2O (R08831)

Pathways
  Tyrosine metabolism (map00350)
  Isoquinoline alkaloid biosynthesis (map00950)
  Betalain biosynthesis (map00965)
  Biosynthesis of alkaloids derived from shikimate pathway (map01063)
  Metabolic pathways (map01100)
  Biosynthesis of secondary metabolites (map01110)
  Dopaminergic synapse (map04728)

Cross-references
  CAS: 554-52-9
  PubChem: 7912
  KNApSAcK: C00042132
  NIKKAJI: J31.076J
